west nile virus

Organism: Homo sapiens
Source: BioCarta (as imported by the Pathway Interaction Database) wnvpathway

Outcomes:
- viral genome replication: activated by: TIA1
- viral genome replication: activated by: TIAR (TIAL1)
- apoptosis: activated by: Caspase 7 (CASP7)
- apoptosis: activated by: Caspase 6 (active) (CASP6)
- apoptosis: activated by: Caspase 3 (active) (CASP3)

Steps (the source gives no order; links and order are inferred where one step's product is used by another):

1. Gene expression
Product: Caspase 9 (CASP9)
Activated by: protein-synthesizing gtpase (EEF1A1)
Followed by: step 2, apoptosis

2. Complex assembly
Reaction: Caspase 9 (CASP9) + Apaf-1 (APAF1) => Apaf-1/Caspase 9
Where:
  Apaf-1/Caspase 9 = complex of Caspase 9 (CASP9), Apaf-1 (APAF1)
Followed by: step 3

3.
Reaction: Apaf-1/Caspase 9 => Apaf-1/Caspase 9 {active}
Catalysed by: cytochrome C (CYCS) [cytoplasm]
Where:
  Apaf-1/Caspase 9 {active} = complex of Caspase 9 (CASP9), Apaf-1 (APAF1)
Followed by: step 4, step 5, step 6

4.
Reaction: Caspase 6 (CASP6) => Caspase 6 (active) (CASP6)
Catalysed by: Apaf-1/Caspase 9 {active}
Followed by: apoptosis

5.
Reaction: Caspase 7 (CASP7) => Caspase 7 (active) (CASP7)
Catalysed by: Apaf-1/Caspase 9 {active}
Followed by: apoptosis

6.
Reaction: Caspase 3 (CASP3) => Caspase 3 (active) (CASP3)
Catalysed by: Apaf-1/Caspase 9 {active}
Followed by: apoptosis

7. Transport
Reaction: WNV RNA [extracellular region] => WNV RNA [cytoplasm]
Followed by: step 8

8. Transport
Reaction: WNV RNA [cytoplasm] => WNV RNA [extracellular region]
Activated by: the process viral genome replication
Followed by: step 7

Genes (9): APAF1, CASP3, CASP6, CASP7, CASP9, CYCS, EEF1A1, TIA1, TIAL1